A biochemical reaction

## Equation
ATP + 17-(4-Hydroxyphenyl)heptadecanoate + Acyl-carrier protein <=> AMP + Diphosphate + 17-(4-Hydroxyphenyl)heptadecanoyl-[acp]

## Compounds
ATP (C00002, C10H16N5O13P3)
Diphosphate (C00013, H4P2O7)
AMP (C00020, C10H14N5O7P)
Acyl-carrier protein (C00229, HSR)
17-(4-Hydroxyphenyl)heptadecanoate (C21446, C23H38O3)
17-(4-Hydroxyphenyl)heptadecanoyl-[acp] (C21506, C23H37O2SR)

## Substrate-product pairs
17-(4-Hydroxyphenyl)heptadecanoate / 17-(4-Hydroxyphenyl)heptadecanoyl-[acp] (RC00014)
Acyl-carrier protein / 17-(4-Hydroxyphenyl)heptadecanoyl-[acp] (RC00039)

This reaction is 17-(4-hydroxyphenyl)heptadecanoate:[acyl-carrier protein] ligase (AMP-forming).
KEGG reaction R11922

## Enzymes
4-hydroxyphenylalkanoate adenylyltransferase FadD29 (EC 6.2.1.51)

## Orthologs
4-hydroxyphenylalkanoate adenylyltransferase (fadD29, K21059)

## Comment
two-step reaction (see R11537+R11923)

## Cross-references
RHEA: 55723
